The Insect Nodavirus Channel-forming Chain F (Gamma-Peptide) Family (TC 1.A.61)
============================================================

Transporter Classification Database family. Class 1: Channels/Pores; subclass 1.A: α-Type Channels.

Membrane translocation of the single-stranded RNA genomes of nodaviruses has been proposed to be mediated by direct lipid-protein interactions between a post-assembly autocatalytic cleavage product from the capsomere and the target membrane. A 21-residue Met-->Nle (norleucine) variant of the amino-terminal helical domain (denoted here as gamma1) of the cleavage peptide in Flock House nodavirus (FHV) was synthesized (Bong et al., 1999). The synthetic peptide gamma1 increases membrane permeability to hydrophilic solutes, as judged by fluorescence experiments with liposome-encapsulated dyes and ion-conductance measurements. The helical domain of the FHV cleavage product partitions spontaneously into lipid bilayers and increases membrane permeability, consistent with the postulated mechanism for viral genome translocation (Janshoff et al., 1999). The existence of a membrane-binding domain in the FHV cleavage sequence suggests peptide-triggered disruption of the endosomal membrane as a prelude to viral uncoating in the host cytoplasm (Bong et al., 1999).

The reactions catalyzed by gamma-peptide are:

small molecules/ions/nucleocapsid (out) small molecules/ions/nucleocapsid (in)